EC 3.1.8.1: aryldialkylphosphatase (BRENDA) (part 22 of 28)
Reaction: An aryl dialkyl phosphate + H2O = dialkyl phosphate + an aryl alcohol

pH range:
- pH profiles of wild-type and mutant enzymes substituted with different metals, overview; Brevundimonas diminuta [Aubert 2004]
- 5-10 (50% of maximal activity at pH 5.0 and below); Pseudomonas oleovorans [Chu 2006]
- 5-9 (activity range); Sulfolobus acidocaldarius [Restaino 2018]
- 5-9 (activity range, enzyme mutant SsoPox 3 M); Saccharolobus solfataricus [Restaino 2018]
- 5-9.5; Saccharolobus solfataricus [Merone 2005]
- 5.5-12 (the fluorinated enzyme exhibits stable catalytic activity in the pH range, 35-50% of maximal activity at pH 5.5 and pH 12.0); Brevundimonas diminuta [Votchitseva 2006b]
- 6-10; Purpureocillium lilacinum [Liu 2004]
- 6.5-9.4; Homo sapiens [Harel 2004]
- 6.5-9.5 (at 70°C, pH 6.5: about 30% of maximal activity, pH 9.5: about 35% of maximal activity); Sulfolobus acidocaldarius [Porzio 2007]
- 7-10 (pH 7.0: about 80% of maximal activity, pH 10.0: about 80% of maximal activity); Sulfolobus islandicus [Hiblot 2012a]
- 7-12 (wild-type enzyme); Brevundimonas diminuta [Votchitseva 2006b]
- 7-9; Rattus norvegicus [Rodrigo 1997]
- 7-9 (pH 7.0: about 30% of maximal activity, pH 9.0: about 80% of maximal activity); Vulcanisaeta moutnovskia [Kallnik 2014]
- 7-9.5 (pH 7.0: about 55% of maximal activity, pH 9.5: about 85% of maximal activity, Cd2+-containing enzyme); Sulfolobus acidocaldarius [Porzio 2013]
- 7.5-10.5 (optimal activity at pH 10.5, inactivation at pH 7.5); Homo sapiens [Yun 2017]
- 7.5-9 (pH 7.5: about 65% of maximal activity, pH 9.0: about 75% of maximal activity, Mn2+-containing enzyme); Sulfolobus acidocaldarius [Porzio 2013]
- 8.5-11.5; Brevundimonas diminuta [Votchitseva 2006a]

Temperature optimum:
- 22 °C (assay at room temperature); Homo sapiens [Yeung 2007]
- 25 °C (assay at); Homo sapiens, Brevundimonas diminuta, Bos taurus, Sulfolobus acidocaldarius, Mycobacterium tuberculosis, Lucilia cuprina, Saccharolobus solfataricus [Aviram 1998, Gan 1991, Haagen 1992, Grimsley 2005, Yeung 2004, Draganov 2005, Briseno-Roa 2006, Miyamoto 2005, Efremenko 2006, Muacevic-Katanec 2007, Santanam 2007, Rochu 2007b, Sirivarasai 2007, Renault 2006, Park 2006, Bzdrenga 2014, Abulimite 2015, Tripathy 2017, Zhang 2019, Mabbitt 2016, Ashani 2016, Aggarwal 2016, Jacquet 2017]
- 25-30 °C (assay at); Sphingobium sp. TCM1 [Bigley 2019]
- 25-30 °C (paraoxonase activity of recombinant PON1-hFc or PON1); Homo sapiens [Yun 2017]
- 25-37 °C (assay at); Pseudomonas sp., Brevundimonas diminuta [Ashani 2016]
- 30 °C (assay at); Brevundimonas diminuta, Pseudomonas putida, Plesiomonas sp., Sphingobium sp. TCM1 [Aubert 2004, Lei 2005, Fu 2004, Goldsmith 2016, Bigley 2015, Bigley 2018]
- 30 °C (recombinant enzyme, with substrate 4-nitrophenyl butyrate); Latilactobacillus sakei [Haque 2018]
- 35 °C; Oryctolagus cuniculus [Le 2015]
- 37 °C; Homo sapiens [Sinan 2006a, Samra 2010]
- 37 °C (assay at); Homo sapiens, Rattus norvegicus, Escherichia coli K-12, Escherichia coli, Agrobacterium tumefaciens, Flavobacterium sp. MTCC 2495 [Smolen 1991, Pond 1998, Rodrigo 1999, Ng 2001, Rodrigo 2003, Soukharev 2004, Cho 2004, Cho 2006, Juretic 2006, Aslan 2008, Jackson 2006, Sinan 2006b, Jackson 2008, Falahati-Pour 2016]
- 40 °C; Streptomyces phaeochromogenes [Santillan 2016a, Santillan 2016b]
- 45 °C; Purpureocillium lilacinum [Liu 2004]
- 45-50 °C (3-fluorotyrosine-containing recombinant His6-tagged OPH); Brevundimonas diminuta [Votchitseva 2006b]
- 46-48 °C; Homo sapiens [Lyagin 2016]
- 50 °C; Streptomyces griseus, Nocardia asteroides, Pseudarthrobacter oxydans [Santillan 2016a, Santillan 2016b]
- 50-55 °C (native OPH); Brevundimonas diminuta [Votchitseva 2006a]
- 53-58 °C (recombinant His6-tagged OPH); Brevundimonas diminuta [Votchitseva 2006a]
- 57-62 °C (recombinant His6-tagged wild-type OPH); Brevundimonas diminuta [Votchitseva 2006b]
- 60 °C; Pseudarthrobacter oxydans, Brevundimonas diminuta, Rhodococcus corynebacterioides [Santillan 2016a, Santillan 2016b]
- 65 °C (enzyme mutant C258L/I261F/W263A); Saccharolobus solfataricus [Del Giudice 2016]
- 65 °C (recombinant enzyme); Pseudomonas oleovorans [Chu 2006]
- 65-75 °C; Sulfolobus acidocaldarius [Restaino 2018]
- 65-75 °C (enzyme mutant SsoPox 3 M); Saccharolobus solfataricus [Restaino 2018]
- 70 °C (Mn2+-containing enzyme); Sulfolobus acidocaldarius [Porzio 2013]
- 70 °C (assay at); Saccharolobus solfataricus, Vulcanisaeta moutnovskia [Merone 2010, Hiblot 2012b, Hiblot 2015]
- 75 °C; Sulfolobus acidocaldarius [Porzio 2007]
- 80 °C; Vulcanisaeta moutnovskia [Kallnik 2014]
- 85 °C (enzyme mutant W263F); Saccharolobus solfataricus [Del Giudice 2016]
- 90 °C (above, wild-type enzyme); Saccharolobus solfataricus [Del Giudice 2016]
- 94 °C; Saccharolobus solfataricus [Park 2008]
- 95 °C (and above); Saccharolobus solfataricus [Merone 2005]

Temperature range:
- 10-100 °C (activity range); Sulfolobus acidocaldarius [Restaino 2018]
- 10-100 °C (activity range, enzyme mutant SsoPox 3 M); Saccharolobus solfataricus [Restaino 2018]
- 20-65 °C; Purpureocillium lilacinum [Liu 2004]
- 20-70 °C; Brevundimonas diminuta [Votchitseva 2006a]
- 20-80 °C; Pseudomonas oleovorans [Chu 2006]
- 25-50 °C (optimal activity at 25°C, inactivation at 50°C, the paraoxonase activity of recombinant PON1-hFc or PON1 rapidly decreases when the temperature is over 30°C); Homo sapiens [Yun 2017]
- 25-85 °C (activity increases from 25°C to 85°C); Sulfolobus islandicus [Hiblot 2012a]
- 30-95 °C; Saccharolobus solfataricus [Merone 2005]
- 50-90 °C (50°C: about 50% of maximal activity, 90°C: about 80% of maximal activity, Mn2+-containing enzyme); Sulfolobus acidocaldarius [Porzio 2013]
- 50-95 °C (50°C: about 50% of maximal activity, 95°C: about 50% of maximal activity); Sulfolobus acidocaldarius [Porzio 2007]
- 70-90 °C (70°C: about 60% of maximal activity, 90°C: about 50% of maximal activity); Vulcanisaeta moutnovskia [Kallnik 2014]

pI:
- 4.7-4.8 (isoelectric focusing); Rattus norvegicus [Rodrigo 1997]
- 4.8 (isoelectric focusing); Purpureocillium lilacinum [Liu 2004]
- 5.1; Homo sapiens [Gan 1991]
- 5.28 (isoelectric focusing); Platynota idaeusalis [Devorshak 2001]
- 5.3 (purified PON1, isoelectric focusing); Homo sapiens [Samra 2010]
- 7.4 (native OPH, isoelectric focusing); Brevundimonas diminuta [Votchitseva 2006a]
- 7.6 (the fluorinated enzyme exhibits stable catalytic activity in the pH range, 35-50% of maximal activity at pH 5.5 and pH 12.0); Brevundimonas diminuta [Votchitseva 2006b]
- 8.5 (recombinant His6-tagged OPH, isoelectric focusing); Brevundimonas diminuta [Votchitseva 2006a]
- 8.5 (wild-type enzyme); Brevundimonas diminuta [Votchitseva 2006b]

pH stability:
- activity is reduced below pH 7.0 and at alkaline pH; Homo sapiens [Samra 2010]
- 5 (30 min, purified enzyme, loss of 50% activity at pH 5.0 and below); Pseudomonas oleovorans [Chu 2006]
- 5-10 (almost 100% activity is maintained during the incubation period of 180 min); Rattus norvegicus [Rodrigo 2003]
- 5-10 (the pH stability of activity of recombinant PON1-hFc is similar compared to recombinant wild-type PON1, highest stability at pH 7.0-8.0, profiles overview); Homo sapiens [Yun 2017]
- 5.5-10.5; Homo sapiens [Hernandez 1993]
- 6-11 (30 min, purified enzyme, over 70% remaining activity); Pseudomonas oleovorans [Chu 2006]

Thermal stability:
- 106°C is the melting temperature. The temperatures required to lose one half of enzymatic activity in 5 minutes are 92°C and 130°C in liquid and solid states, respectively. More than 30% activity remains after autoclaving the enzyme powder at 121°C for 15 min; Saccharolobus solfataricus [Remy 2016]
- PON1 is highly thermostable, especially when associated to the human phosphate-binding protein; Homo sapiens [Rochu 2007a]
- highly thermostable enzyme; Saccharolobus solfataricus [Del Vecchio 2009]
- human PON1 exhibits intrinsically a remarkable thermal stability. The association of human phosphate binding protein, though it does not change the denaturation temperature, strongly contributes to slow the rate of irreversible denaturation; Homo sapiens [Rochu 2007b]
- rat plasma enzyme is more stable to heat inactivation than rat liver microsomal enzyme, no loss of activity in human serum after 3 days and 33% after 5 days; Rattus norvegicus [Gil 1994]
- 100 °C (purified recombinant enzyme, half-life is 90 min); Saccharolobus solfataricus [Merone 2005]
- 102 °C (Tm-value, wild-type enzyme); Sulfolobus islandicus [Hiblot 2012a]
- 106 °C (estimated denaturation temperature); Saccharolobus solfataricus [Del Vecchio 2009]
- 128 °C (Tm-value); Vulcanisaeta moutnovskia [Hiblot 2015]
- 20 °C (plasma enzyme stable, liver enzyme less stable); Rattus norvegicus [Gil 1993a]
- 25-90 °C (with methyl paraoxon as a substrate, retains full activity after incubation for 15 min between 25-90°C. Can withstand an incubation temperature of 60°C for two days, and retains 72% of its activity after incubation at 90°C for 2 h. The melting temperature is 106.6°C); Geobacillus stearothermophilus [Hawwa 2009]
- 27 °C (24 h, 80% loss of activity of rat liver and plasma enzyme); Rattus norvegicus [Pellin 1990]
- 30-60 °C (the thermostability of hydrolyric activity of recombinant PON1-hFc is slightly increased compared to recombinant wild-type PON1, inactivation of PON1 at 55°C, inactivation of PON1-hFc at 60°C, profiles overview); Homo sapiens [Yun 2017]
- 37 °C (is stable for 8 to 10 h at 37°C. Completely loses activity at 50°C); Homo sapiens [Samra 2010]
- 37 °C (the conjugates display improved thermal stability, with a half-life at 37°C and pH 7.4 increasing 48fold from 0.256 h to 12.3 h for native phosphotriesterase and phosphotriesterase-MPEG 5 kDa, respectively); Brevundimonas diminuta [Trovaslet-Leroy 2011]
- 40 °C (3 min, purified enzyme, stable up to); Purpureocillium lilacinum [Liu 2004]
- 40-55 °C (180 min, quite stable); Rattus norvegicus [Rodrigo 2003]
- 45 °C (60 min, stable); Homo sapiens [Gonzalo 1998]
- 47.5 °C (30 min, 50% loss of activity); Rattus norvegicus [Rodrigo 1997]
- 50 °C (15 min, purified recombinant His6-tagged wild-type OPH, 50% remaining activity); Brevundimonas diminuta [Votchitseva 2006b]
- 50 °C (3 min, purified enzyme, about 50% remaining activity); Purpureocillium lilacinum [Liu 2004]
- 50-94 °C (the enzyme retains 52% of its activity after 50 h of incubation at 90°C, the enzyme is rapidly inactivated above 94°C, most of the enzyme activity is maintained for 5 days at 50°C, the enzyme activity gradually decreases with time at higher temperatures, approximately 70% of the enzyme activity remains after 5 days at 70°C, and 52% of it is still preserved after 50 h at 90°C, however, at 90°C after 5 days, the enzyme is completely inactivated); Saccharolobus solfataricus [Park 2008]
- 52 °C (inactivation); Homo sapiens [Gonzalo 1998]
- 60 °C (15 min, purified 3-fluorotyrosine-containing recombinant His6-tagged OPH, stable up to); Brevundimonas diminuta [Votchitseva 2006b]
- 60 °C (3 min, purified enzyme, 10% remaining activity); Purpureocillium lilacinum [Liu 2004]
- 60 °C (90 min, 50% loss of activity); Rattus norvegicus [Rodrigo 2003]
- 60 °C (complete loss of activity above); Homo sapiens [Rochu 2007b]
- 61 °C (the melting point of the native enzyme is at 61°C); Homo sapiens [Trovaslet-Leroy 2011]
- 65 °C (60 min, the wild-type enzyme had a residual activity of 31%, the residual activities of enzyme mutants G74C/A78C, A204C/T234C, and T128C/E153C are 28%, 33%, and 46.36%, respectively); Brevundimonas diminuta [Farnoosh 2016]
- 65 °C (purified recombinant enzyme mutant C258L/I261F/W263A, pH 8.5, 6.6 h, completely stable); Saccharolobus solfataricus [Del Giudice 2016]
- 70 °C (2 h, no change in activity); Sulfolobus acidocaldarius [Porzio 2007]
- 70 °C (3 h, 30% loss of specific activity, substrate: methyl paraoxon); Vulcanisaeta moutnovskia [Kallnik 2014]
- 70 °C (3 min, purified enzyme, inactivation); Purpureocillium lilacinum [Liu 2004]
- 70 °C (t1/2: 3.5 h, Mn2+-containing enzyme); Sulfolobus acidocaldarius [Porzio 2013]
- 70-85 °C (purified recombinant enzyme, 4 h, completely stable); Saccharolobus solfataricus [Merone 2005]
- 73 °C (the melting point of the recombinant enzyme is at 73°C); Homo sapiens [Trovaslet-Leroy 2011]
- 75 °C (15 min, purified 3-fluorotyrosine-containing recombinant His6-tagged OPH, loss of 20% activity); Brevundimonas diminuta [Votchitseva 2006b]
- 75 °C (30 min, purified recombinant enzyme, over 60% remaining activity); Pseudomonas oleovorans [Chu 2006]
- 75 °C (purified recombinant enzyme mutant C258L/I261F/W263A, pH 8.5, loss of 10% activity after 6.6 h); Saccharolobus solfataricus [Del Giudice 2016]
- 80 °C (2 h, 30% loss of activity); Sulfolobus acidocaldarius [Porzio 2007]
- 80 °C (half-life: 2 h, substrate: methyl paraoxon); Vulcanisaeta moutnovskia [Kallnik 2014]
- 80 °C (half-life: 84 min); Sulfolobus islandicus [Hiblot 2012a]
- 80 °C (t1/2: 3 h, Mn2+-containing enzyme); Sulfolobus acidocaldarius [Porzio 2013]
- 85 °C (15 min, purified 3-fluorotyrosine-containing recombinant His6-tagged OPH, complete inactivation); Brevundimonas diminuta [Votchitseva 2006b]
- 85 °C (2 h, 35% loss of activity); Sulfolobus acidocaldarius [Porzio 2007]
- 85 °C (purified recombinant enzyme mutant C258L/I261F/W263A, pH 8.5, loss of 30% activity after 6.6 h, t1/2 is 5.8 h); Saccharolobus solfataricus [Del Giudice 2016]
- 90 °C (half-life: 26 min, substrate: methyl paraoxon); Vulcanisaeta moutnovskia [Kallnik 2014]
- 90 °C (half-life: 8.5 min); Sulfolobus islandicus [Hiblot 2012a]
- 90 °C (purified recombinant enzyme mutant C258L/I261F/W263A, pH 8.5, loss of 40% activity after 5.0 h, t1/2 is 2.2 h); Saccharolobus solfataricus [Del Giudice 2016]
- 90 °C (t1/2: 2 h, Mn2+-containing enzyme); Sulfolobus acidocaldarius [Porzio 2013]
- 90 °C (t1/2: 5 min); Sulfolobus acidocaldarius [Porzio 2007]
- 94 °C (Tm-value, mutant enzyme Q34Q); Sulfolobus islandicus [Hiblot 2012a]
- 95 °C (half-life: 3.6 min); Sulfolobus islandicus [Hiblot 2012a]
- 95 °C (purified recombinant enzyme mutant C258L/I261F/W263A, pH 8.5, loss of 40% activity after 1.5 h, t1/2 is 25 min); Saccharolobus solfataricus [Del Giudice 2016]
- 95 °C (purified recombinant enzyme, half-life is 4 h); Saccharolobus solfataricus [Merone 2005]
- 96 °C (Tm-value, mutant enzyme E14K); Sulfolobus islandicus [Hiblot 2012a]
- 98 °C (Tm-value, mutant enzyme E14K/Y34Q); Sulfolobus islandicus [Hiblot 2012a]

References:
[Gonzalo 1998] Gonzalo, M.C.; Gil, F.; Hernandez, A.F.; Rodrigo, L.; Villanueva, E.; Pla, A. Human liver paraoxonase (PON1): subcellular distribution and characterization (1998), J. Biochem. Mol. Toxicol., 12, 61-69.
[Aviram 1998] Aviram, M.; Rosenblatt, M.; Bisgaier, C.L.; Newton, R.S.; Primo-Parmo, S.L.; La Du, B.N. Paraoxonase inhibits high-density lipoprotein oxidation and preserves its functions. A possible peroxidative role for paraoxonase (1998), J. Clin. Invest., 101, 1581-1590.
[Gil 1993a] Gil, F.; Pla, A.; Gonzalvo, M.C.; Hernandez, A.F.; Villanueva, E. Rat liver paraoxonase: subcellular distribution and characterization (1993), Chem. Biol. Interact., 87, 149-154.
[Hernandez 1993] Hernandez, A.F.; Pla, A.; Valenzuela, A.; Gil, F.; Villanueva, E. Characterization of paraoxonase activity in pericardial fluid: usefulness as a marker of coronary disease (1993), Chem. Biol. Interact., 87, 173-177.
[Gan 1991] Gan, K.N.; Smolen, A.; Eckerson, H.W.; La Du, B.N. Purification of human serum paraoxonase/arylesterase. Evidence for one esterase catalyzing both activities (1991), Drug Metab. Dispos., 19, 100-106.
[Smolen 1991] Smolen, A.; Eckerson, H.W.; Gan, K.N.; Hailat, N.; La Du, B.N. Characteristics of the genetically determined allozymic forms of human serum paraoxonase/arylesterase (1991), Drug Metab. Dispos., 19, 107-112.
[Haagen 1992] Haagen, L.; Brock, A. A new automated method for phenotyping arylesterase (EC 3.1.1.2) based upon inhibition of enzymatic hydrolysis of 4-nitrophenyl acetate by phenyl acetate (1992), Eur. J. Clin. Chem. Clin. Biochem., 30, 391-395.
[Pond 1998] Pond, A.L.; Chambers, H.W.; Coyne, C.P.; Chamers, J.E. Purification of two rat hepatic proteins with A-esterase activity toward chlorpyrifos-oxon and paraoxon (1998), J. Pharmacol. Exp. Ther., 286, 1404-1411.
[Gil 1994] Gil, F.; Gonzalvo, M.C.; Hernandez, A.F.; Villanueva, E.; Antonio, P. Differences in the kinetic properties, effect of calcium and sensitivity to inhibitors of paraoxon hydrolase activity in rat plasma and microsomal fraction from rat liver (1994), Biochem. Pharmacol., 48, 1559-1568.
[Pellin 1990] Pellin, M.C.; Moretto, A.; Lotti, M.; Vilanova, E. Distribution and some biochemical properties of rat paraoxonase activity (1990), Neurotoxicol. Teratol., 12, 611-614.
[Rodrigo 1997] Rodrigo, L.; Gil, F.; Hernandez, A.F.; Marina, A.; Vazquez, J.; Pla, A. Purification and characterization of paraoxon hydrolase from rat liver (1997), Biochem. J., 321, 595-601.
[Rodrigo 1999] Rodrigo, L.; Gil, F.; Hernandez, A.F.; Pla, A. Identification of two rat liver proteins with paraoxonase activity: biochemical evidence for the identity of paraoxonase and arylesterase (1999), Chem. Biol. Interact., 119-120, 263-275.
[Ng 2001] Ng, C.J.; Wadleigh, D.J.; Gangopadhyay, A.; Hama, S.; Grijalva, V.R.; Navab, M.; Fogelman, A.M.; Reddy, S.T. Paraoxonase-2 is a ubiquitously expressed protein with antioxidant properties and is capable of preventing cell-mediated oxidative modification of low density lipoprotein (2001), J. Biol. Chem., 276, 44444-44449.
[Devorshak 2001] Devorshak, C.; Roe, R.M. Purification and characterization of a phosphoric triester hydrolase from the tufted apple bud moth, Platynota idaeusalis (Walker) (2001), J. Biochem. Mol. Toxicol., 15, 55-65.
[Rodrigo 2003] Rodrigo, L.; Gil, F.; Hernandez, A.F.; Lopez, O.; Pla, A. Identification of paraoxonase 3 in rat liver microsomes: purification and biochemical properties (2003), Biochem. J., 376, 261-268.
[Soukharev 2004] Soukharev, S.; Hammond, D.J. A fluorogenic substrate for detection of organophosphatase activity (2004), Anal. Biochem., 327, 140-148.
[Cho 2004] Cho, C.M.; Mulchandani, A.; Chen, W. Altering the substrate specificity of organophosphorus hydrolase for enhanced hydrolysis of chlorpyrifos (2004), Appl. Environ. Microbiol., 70, 4681-4685.
[Grimsley 2005] Grimsley, J.K.; Calamini, B.; Wild, J.R.; Mesecar, A.D. Structural and mutational studies of organophosphorus hydrolase reveal a cryptic and functional allosteric-binding site (2005), Arch. Biochem. Biophys., 442, 169-179.
[Aubert 2004] Aubert, S.D.; Li, Y.; Raushel, F.M. Mechanism for the hydrolysis of organophosphates by the bacterial phosphotriesterase (2004), Biochemistry, 43, 5707-5715.
[Sinan 2006a] Sinan, S.; Kockar, F.; Gencer, N.; Yildirim, H.; Arslan, O. Amphenicol and macrolide derived antibiotics inhibit paraoxonase enzyme activity in human serum and human hepatoma cells (HepG2) in vitro (2006), Biochemistry (Moscow), 71, 46-50.
[Yeung 2004] Yeung, D.T.; Josse, D.; Nicholson, J.D.; Khanal, A.; McAndrew, C.W.; Bahnson, B.J.; Lenz, D.E.; Cerasoli, D.M. Structure/function analyses of human serum paraoxonase (HuPON1) mutants designed from a DFPase-like homology model (2004), Biochim. Biophys. Acta, 1702, 67-77.
[Lei 2005] Lei, Y.; Mulchandani, A.; Chen, W. Improved degradation of organophosphorus nerve agents and p-nitrophenol by Pseudomonas putida JS444 with surface-expressed organophosphorus hydrolase (2005), Biotechnol. Prog., 21, 678-681.
[Liu 2004] Liu, Y.H.; Liu, Y.; Chen, Z.S.; Lian, J.; Huang, X.; Chung, Y.C. Purification and characterization of a novel organophosphorus pesticide hydrolase from Penicillium lilacinum BP303 (2004), Enzyme Microb. Technol., 34, 297-303.
[Draganov 2005] Draganov, D.I.; Teiber, J.F.; Speelman, A.; Osawa, Y.; Sunahara, R.; La Du, B.N. Human paraoxonases (PON1, PON2, and PON3) are lactonases with overlapping and distinct substrate specificities (2005), J. Lipid Res., 46, 1239-1247.
[Briseno-Roa 2006] Briseno-Roa, L.; Hill, J.; Notman, S.; Sellers, D.; Smith, A.P.; Timperley, C.M.; Wetherell, J.; Williams, N.H.; Williams, G.R.; Fersht, A.R.; Griffiths, A.D. Analogues with fluorescent leaving groups for screening and selection of enzymes that efficiently hydrolyze organophosphorus nerve agents (2006), J. Med. Chem., 49, 246-255.
[Miyamoto 2005] Miyamoto, T.; Takahashi, Y.; Oohashi, T.; Sato, K.; Oikawa, S. Bovine paraoxonase 1 activities in serum and distribution in lipoproteins (2005), J. Vet. Med. Sci., 67, 243-248.
[Harel 2004] Harel, M.; Aharoni, A.; Gaidukov, L.; Brumshtein, B.; Khersonsky, O.; Meged, R.; Dvir, H.; Ravelli, R.B.G.; McCarthy, A.; Toker, L.; Silman, I.; Sussman, J.L.; Tawfik, D.S. Structure and evolution of the serum paraoxonase family of detoxifying and anti-atherosclerotic enzymes (2004), Nat. Struct. Mol. Biol., 11, 412-419.
[Cho 2006] Cho, C.M.H.; Mulchandani, A.; Chen, W. Functional analysis of organophosphorus hydrolase variants with high degradation activity towards organophosphate pesticides (2006), Protein Eng. Des. Sel., 19, 99-105.
[Fu 2004] Fu, G.; Cui, Z.; Huang, T.; Li, S. Expression, purification, and characterization of a novel methyl parathion hydrolase (2004), Protein Expr. Purif., 36, 170-176.
[Juretic 2006] Juretic, D.; Motejlkova, A.; Kunovi?, B.; Reki?, B.; Flegar-Mestri?, Z.; Vuji?, L.; Mesi?, R.; Lukac-Bajalo, J.; Simeon-Rudolf, V. Paraoxonase/arylesterase in serum of patients with type II diabetes mellitus (2006), Acta Pharm., 56, 59-68.
[Efremenko 2006] Efremenko, E.; Votchitseva, Y.; Plieva, F.; Galaev, I.; Mattiasson, B. Purification of His6-organophosphate hydrolase using monolithic supermacroporous polyacrylamide cryogels developed for immobilized metal affinity chromatography (2006), Appl. Microbiol. Biotechnol., 70, 558-563.
[Muacevic-Katanec 2007] Muacevic-Katanec, D.; Bradamante, V.; Poljicanin, T.; Reiner, Z.; Babic, Z.; Simeon-Rudolf, V.; Katanec, D. Clinical study on the effect of simvastatin on paraoxonase activity (2007), Arzneimittelforschung, 57, 647-653.
[Santanam 2007] Santanam, N.; Parthasarathy, S. Aspirin is a substrate for paraoxonase-like activity: implications in atherosclerosis (2007), Atherosclerosis, 191, 272-275.
[Aslan 2008] Aslan, M.; Nazligul, Y.; Horoz, M.; Bolukbas, C.; Bolukbas, F.F.; Gur, M.; Celik, H.; Erel, O. Serum paraoxonase-1 activity in Helicobacter pylori infected subjects (2008), Atherosclerosis, 196, 270-274.
[Jackson 2006] Jackson, C.J.; Carr, P.D.; Kim, H.K.; Liu, J.W.; Herrald, P.; Mitic, N.; Schenk, G.; Smith, C.A.; Ollis, D.L. Anomalous scattering analysis of Agrobacterium radiobacter phosphotriesterase: the prominent role of iron in the heterobinuclear active site (2006), Biochem. J., 397, 501-508.
[Rochu 2007a] Rochu, D.; Chabriere, E.; Renault, F.; Elias, M.; Clery-Barraud, C.; Masson, P. Stabilization of the active form(s) of human paraoxonase by human phosphate-binding protein (2007), Biochem. Soc. Trans., 35, 1616-1620.
[Votchitseva 2006a] Votchitseva, Y.A.; Efremenko, E.N.; Aliev, T.K.; Varfolomeyev, S.D. Properties of hexahistidine-tagged organophosphate hydrolase (2006), Biochemistry (Moscow), 71, 167-172.
[Rochu 2007b] Rochu, D.; Renault, F.; Clery-Barraud, C.; Chabriere, E.; Masson, P. Stability of highly purified human paraoxonase (PON1): Association with human phosphate binding protein (HPBP) is essential for preserving its active conformation(s) (2007), Biochim. Biophys. Acta, 1774, 874-883.
[Sinan 2006b] Sinan, S.; Kockar, F.; Arslan, O. Novel purification strategy for human PON1 and inhibition of the activity by cephalosporin and aminoglikozide derived antibiotics (2006), Biochimie, 88, 565-574.
[Sirivarasai 2007] Sirivarasai, J.; Kaojarern, S.; Yoovathaworn, K.; Sura, T. Paraoxonase (PON1) polymorphism and activity as the determinants of sensitivity to organophosphates in human subjects (2007), Chem. Biol. Interact., 168, 184-192.
[Merone 2005] Merone, L.; Mandrich, L.; Rossi, M.; Manco, G. A thermostable phosphotriesterase from the archaeon Sulfolobus solfataricus: cloning, overexpression and properties (2005), Extremophiles, 9, 297-305.
[Yeung 2007] Yeung, D.T.; Smith, J.R.; Sweeney, R.E.; Lenz, D.E.; Cerasoli, D.M. Direct detection of stereospecific soman hydrolysis by wild-type human serum paraoxonase (2007), FEBS J., 274, 1183-1191.
[Renault 2006] Renault, F.; Chabriere, E.; Andrieu, J.; Dublet, B.; Masson, P.; Rochu, D. Tandem purification of two HDL-associated partner proteins in human plasma, paraoxonase (PON1) and phosphate binding protein (HPBP) using hydroxyapatite chromatography (2006), J. Chromatogr. B, 836, 15-21.
[Jackson 2008] Jackson, C.J.; Foo, J.L.; Kim, H.K.; Carr, P.D.; Liu, J.W.; Salem, G.; Ollis, D.L. In crystallo capture of a Michaelis complex and product-binding modes of a bacterial phosphotriesterase (2008), J. Mol. Biol., 375, 1189-1196.
[Park 2006] Park, C.H.; Nguyen, S.D.; Kim, M.R.; Jeong, T.S.; Sok, D.E. Differential effect of lysophospholipids on activities of human plasma paraoxonase1, either soluble or lipid-bound (2006), Lipids, 41, 371-380.
[Chu 2006] Chu, X.Y.; Wu, N.F.; Deng, M.J.; Tian, J.; Yao, B.; Fan, Y.L. Expression of organophosphorus hydrolase OPHC2 in Pichia pastoris: purification and characterization (2006), Protein Expr. Purif., 49, 9-14.
[Votchitseva 2006b] Votchitseva, Y.A.; Efremenko, E.N.; Varfolomeyev, S.D. Insertion of an unnatural amino acid into the protein structure: preparation and properties of 3-fluorotyrosine-containing organophosphate hydrolase (2006), Russ. Chem. Bull., 55, 369-374.
[Park 2008] Park, Y.J.; Yoon, S.J.; Lee, H.B. A novel thermostable arylesterase from the archaeon Sulfolobus solfataricus P1: purification, characterization, and expression (2008), J. Bacteriol., 190, 8086-8095.
[Samra 2010] Samra, Z.Q.; Shabir, S.; Rehmat, Z.; Zaman, M.; Nazir, A.; Dar, N.; Athar, M.A. Synthesis of cholesterol-conjugated magnetic nanoparticles for purification of human paraoxonase 1 (2010), Appl. Biochem. Biotechnol., 162, 671-686.
[Hawwa 2009] Hawwa, R.; Aikens, J.; Turner, R.J.; Santarsiero, B.D.; Mesecar, A.D. Structural basis for thermostability revealed through the identification and characterization of a highly thermostable phosphotriesterase-like lactonase from Geobacillus stearothermophilus (2009), Arch. Biochem. Biophys., 488, 109-120.
[Trovaslet-Leroy 2011] Trovaslet-Leroy, M.; Musilova, L.; Renault, F.; Brazzolotto, X.; Misik, J.; Novotny, L.; Froment, M.T.; Gillon, E.; Loiodice, M.; Verdier, L.; Masson, P.; Rochu, D.; Jun, D.; Nachon, F. Organophosphate hydrolases as catalytic bioscavengers of organophosphorus nerve agents (2011), Toxicol. Lett., 206, 14-23.
[Del Vecchio 2009] Del Vecchio, P.; Elias, M.; Merone, L.; Graziano, G.; Dupuy, J.; Mandrich, L.; Carullo, P.; Fournier, B.; Rochu, D.; Rossi, M.; Masson, P.; Chabriere, E.; Manco, G. Structural determinants of the high thermal stability of SsoPox from the hyperthermophilic archaeon Sulfolobus solfataricus (2009), Extremophiles, 13, 461-470.
[Porzio 2007] Porzio, E.; Merone, L.; Mandrich, L.; Rossi, M.; Manco, G. A new phosphotriesterase from Sulfolobus acidocaldarius and its comparison with the homologue from Sulfolobus solfataricus (2007), Biochimie, 89, 625-636.
[Merone 2010] Merone, L.; Mandrich, L.; Porzio, E.; Rossi, M.; Müller, S.; Reiter, G.; Worek, F.; Manco, G. Improving the promiscuous nerve agent hydrolase activity of a thermostable archaeal lactonase (2010), Bioresour. Technol., 101, 9204-9212.
[Porzio 2013] Porzio, E.; Di, Gennaro, S.; Palma, A.; Manco, G. Mn2+ modulates the kinetic properties of an archaeal member of the PLL family (2013), Chem. Biol. Interact., 203, 251-256.
[Hiblot 2012a] Hiblot, J.; Gotthard, G.; Chabriere, E.; Elias, M. Structural and enzymatic characterization of the lactonase SisLac from Sulfolobus islandicus (2012), PLoS One, 7, e47028.
[Hiblot 2012b] Hiblot, J.; Gotthard, G.; Chabriere, E.; Elias, M. Characterisation of the organophosphate hydrolase catalytic activity of SsoPox (2012), Sci. Rep., 2, 779.
[Bzdrenga 2014] Bzdrenga, J.; Hiblot, J.; Gotthard, G.; Champion, C.; Elias, M.; Chabriere, E. SacPox from the thermoacidophilic crenarchaeon Sulfolobus acidocaldarius is a proficient lactonase (2014), BMC Res. Notes, 7, 333.
[Kallnik 2014] Kallnik, V.; Bunescu, A.; Sayer, C.; Bräsen, C.; Wohlgemuth, R.; Littlechild, J.; Siebers, B. Characterization of a phosphotriesterase-like lactonase from the hyperthermoacidophilic crenarchaeon Vulcanisaeta moutnovskia (2014), J. Biotechnol., 190, 11-17.
[Hiblot 2015] Hiblot, J.; Bzdrenga, J.; Champion, C.; Chabriere, E.; Elias, M. Crystal structure of VmoLac, a tentative quorum quenching lactonase from the extremophilic crenarchaeon Vulcanisaeta moutnovskia (2015), Sci. Rep., 5, 8372.
[Abulimite 2015] Abulimite, Z.; Mu, X.; Xiao, S.; Liu, M.; Li, Q.; Chen, G. New chemiluminescent substrates of paraoxonase 1 with improved specificity synthesis and properties (2015), Appl. Biochem. Biotechnol., 176, 301-316 .
[Tripathy 2017] Tripathy, R.K.; Aggarwal, G.; Bajaj, P.; Kathuria, D.; Bharatam, P.V.; Pande, A.H. Towards understanding the catalytic mechanism of human paraoxonase 1 experimental and in silico mutagenesis studies (2017), Appl. Biochem. Biotechnol., 182, 1642-1662 .
[Haque 2018] Haque, M.; Hong, S.; Hwang, C.; Kim, S.; Cho, K. Cloning of an organophosphorus hydrolase (opdD) gene of Lactobacillus sakei WCP904 isolated from chlorpyrifos-impregnated kimchi and hydrolysis activities of its gene product for organophosphorus pesticides (2018), Appl. Biol. Chem., 61, 643-651 .
[Lyagin 2016] Lyagin, I.V.; Andrianova, M.S.; Efremenko, E.N. Extensive hydrolysis of phosphonates as unexpected behaviour of the known His6-organophosphorus hydrolase (2016), Appl. Microbiol. Biotechnol., 100, 5829-5838 .
[Goldsmith 2016] Goldsmith, M.; Eckstein, S.; Ashani, Y.; Greisen, P.; Leader, H.; Sussman, J.L.; Aggarwal, N.; Ovchinnikov, S.; Tawfik, D.S.; Baker, D.; Thiermann, H.; Worek, F. Catalytic efficiencies of directly evolved phosphotriesterase variants with structurally different organophosphorus compounds in vitro (2016), Arch. Toxicol., 90, 2711-2724 .
[Zhang 2019] Zhang, L.; Wang, H.; Liu, X.; Zhou, W.; Rao, Z. The crystal structure of the phosphotriesterase from M. tuberculosis, another member of phosphotriesterase-like lactonase family (2019), Biochem. Biophys. Res. Commun., 510, 224-229 .
[Bigley 2015] Bigley, A.N.; Mabanglo, M.F.; Harvey, S.P.; Raushel, F.M. Variants of phosphotriesterase for the enhanced detoxification of the chemical warfare agent VR (2015), Biochemistry, 54, 5502-5512 .
[Mabbitt 2016] Mabbitt, P.D.; Correy, G.J.; Meirelles, T.; Fraser, N.J.; Coote, M.L.; Jackson, C.J. Conformational disorganization within the active site of a recently evolved organophosphate hydrolase limits its catalytic efficiency (2016), Biochemistry, 55, 1408-1417 .
[Bigley 2018] Bigley, A.N.; Narindoshvili, T.; Xiang, D.F.; Raushel, F.M. Multiple reaction products from the hydrolysis of chiral and prochiral organophosphate substrates by the phosphotriesterase from Sphingobium sp. TCM1 (2018), Biochemistry, 57, 1842-1846 .
[Bigley 2019] Bigley, A.N.; Xiang, D.F.; Narindoshvili, T.; Burgert, C.W.; Hengge, A.C.; Raushel, F.M. Transition State Analysis of the Reaction Catalyzed by the Phosphotriesterase from Sphingobium sp. TCM1 (2019), Biochemistry, 58, 1246-1259 .
[Falahati-Pour 2016] Falahati-Pour, S.K.; Lotfi, A.S.; Ahmadian, G.; Baghizadeh, A.; Behroozi, R.; Haghighi, F. High-level extracellular secretion of organophosphorous hydrolase of Flavobacterium sp. in Escherichia coli BL21(DE3)pLysS (2016), Biotechnol. Appl. Biochem., 63, 870-876 .
[Del Giudice 2016] Del Giudice, I.; Coppolecchia, R.; Merone, L.; Porzio, E.; Carusone, T.M.; Mandrich, L.; Worek, F.; Manco, G. An efficient thermostable organophosphate hydrolase and its application in pesticide decontamination (2016), Biotechnol. Bioeng., 113, 724-734 .
[Restaino 2018] Restaino, O.F.; Borzacchiello, M.G.; Scognamiglio, I.; Fedele, L.; Alfano, A.; Porzio, E.; Manco, G.; De Rosa, M.; Schiraldi, C. High yield production and purification of two recombinant thermostable phosphotriesterase-like lactonases from Sulfolobus acidocaldarius and Sulfolobus solfataricus useful as bioremediation tools and bioscavengers (2018), BMC Biotechnol., 18, 18 .
[Ashani 2016] Ashani, Y.; Leader, H.; Aggarwal, N.; Silman, I.; Worek, F.; Sussman, J.L.; Goldsmith, M. Invitro evaluation of the catalytic activity of paraoxonases and phosphotriesterases predicts the enzyme circulatory levels required for invivo protection against organophosphate intoxications (2016), Chem. Biol. Interact., 259, 252-256 .
[Le 2015] Le, Q.A.; Chang, R.; Kim, Y.H. Rational design of paraoxonase 1 (PON1) for the efficient hydrolysis of organophosphates (2015), Chem. Commun. (Camb.), 51, 14536-14539 .
[Santillan 2016a] Santillan, J.Y.; Dettorre, L.A.; Lewkowicz, E.S.; Iribarren, A.M. New and highly active microbial phosphotriesterase sources (2016), FEMS Microbiol. Lett., 363, fnw276.
[Farnoosh 2016] Farnoosh, G.; Khajeh, K.; Latifi, A.M.; Aghamollaei, H. Engineering and introduction of de novo disulphide bridges in organophosphorus hydrolase enzyme for thermostability improvement (2016), J. Biosci., 41, 577-588 .
[Aggarwal 2016] Aggarwal, G.; Prajapati, R.; Tripathy, R.K.; Bajaj, P.; Iyengar, A.R.; Sangamwar, A.T.; Pande, A.H. Toward understanding the catalytic mechanism of human paraoxonase 1 site-specific mutagenesis at position 192 (2016), PLoS ONE, 11, e0147999 .
[Yun 2017] Yun, H.; Yu, J.; Kim, S.; Lee, N.; Lee, J.; Lee, S.; Kim, N.D.; Yu, C.; Rho, J. Expression and purification of biologically active recombinant human paraoxonase 1 from a Drosophila S2 stable cell line (2017), Protein Expr. Purif., 131, 34-41 .
[Remy 2016] Remy, B.; Plener, L.; Poirier, L.; Elias, M.; Daude, D.; Chabriere, E. Harnessing hyperthermostable lactonase from Sulfolobus solfataricus for biotechnological applications (2016), Sci. Rep., 6, 37780 .
[Jacquet 2017] Jacquet, P.; Hiblot, J.; Daude, D.; Bergonzi, C.; Gotthard, G.; Armstrong, N.; Chabriere, E.; Elias, M. Rational engineering of a native hyperthermostable lactonase into a broad spectrum phosphotriesterase (2017), Sci. Rep., 7, 16745 .
[Santillan 2016b] Santillan, J.Y.; Dettorre, L.A.; Lewkowicz, E.S.; Iribarren, A.M. New and highly active microbial phosphotriesterase sources (2016), FEMS Microbiol. Lett., 363, fnw276 .